Regulation of RUNX2 expression and activity

Organism: Homo sapiens
Source: Reactome R-HSA-8939902

Several transcription factors have been implicated in regulation of the RUNX2 gene transcription. Similar to the RUNX1 gene, the RUNX2 gene expression can be regulated from the proximal P2 promoter or the distal P1 promoter (reviewed in Li and Xiao 2007).
Activated estrogen receptor alpha (ESR1) binds estrogen response elements (EREs) in the P2 promoter and stimulates RUNX2 transcription (Kammerer et al. 2013). Estrogen-related receptor alpha (ERRA) binds EREs or estrogen-related response elements (ERREs) in the P2 promoter of RUNX2. When ERRA is bound to its co-factor PPARG1CA (PGC1A), it stimulates RUNX2 transcription. When bound to its co-factor PPARG1CB (PGC1B), ERRA represses RUNX2 transcription (Kammerer et al. 2013).
TWIST1, a basic helix-loop-helix (bHLH) transcription factor, stimulates RUNX2 transcription by binding to the E1-box in the P2 promoter (Yang, Yang et al. 2011). TWIST proteins also interact with the DNA-binding domain of RUNX2 to modulate its activity during skeletogenesis (Bialek et al. 2004). Schnurri-3 (SHN3) is another protein that interacts with RUNX2 to decrease its availability in the nucleus and therefore its activity (Jones et al. 2006). In contrast, RUNX2 and SATB2 interact to enhance the expression of osteoblast-specific genes (Dobreva et al. 2006). Formation of the heterodimer with CBFB (CBF-beta) also enhances the transcriptional activity of RUNX2 (Kundu et al. 2002, Yoshida et al. 2002, Otto et al. 2002).
Transcription of RUNX2 from the proximal promoter is inhibited by binding of the glucocorticoid receptor (NR3C1) activated by dexamethasone (DEXA) to a glucocorticoid receptor response element (GRE), which is also present in the human promoter (Zhang et al. 2012).
NKX3-2 (BAPX1), required for embryonic development of the axial skeleton (Tribioli and Lufkin 1999), binds the distal (P1) promoter of the RUNX2 gene and inhibits its transcription (Lengner et al. 2005). RUNX2-P1 transcription is also autoinhibited by RUNX2-P1, which binds to RUNX2 response elements in the P1 promoter of RUNX2 (Drissi et al. 2000). In contrast, binding of RUNX2-P2 to the proximal P2 promoter autoactivates transcription of RUNX2-P2 (Ducy et al. 1999). Binding of a homeodomain transcription factor DLX5, and possibly DLX6, to the RUNX2 P1 promoter stimulates RUNX2 transcription (Robledo et al. 2002, Lee et al. 2005). The homeobox transcription factor MSX2 can bind to DLX5 sites in the promoter of RUNX2 and inhibit transcription of RUNX2-P1 (Lee et al. 2005).
Translocation of RUNX2 protein to the nucleus is inhibited by binding to non-activated STAT1 (Kim et al. 2003).
Several E3 ubiquitin ligases were shown to polyubiquitinate RUNX2, targeting it for proteasome-mediated degradation: STUB1 (CHIP) (Li et al. 2008), SMURF1 (Zhao et al. 2003, Yang et al. 2014), WWP1 (Jones et al. 2006), and SKP2 (Thacker et al. 2016).
PMID: 15030764, 12434156, 16115867, 21931630, 12738770, 10572046, 25260729, 12434152, 12923053, 18541707, 11857736, 12000792, 23403054, 22422618, 16728642, 16751105, 10215629, 16901655, 15703179, 10911365, 26778333

Parent pathway: Transcriptional regulation by RUNX2

Steps in order:

1. DEXA:NR3C1 complex binds RUNX2 gene proximal promoter
Equation: RUNX2 gene + GR:Glucocorticoid ligand dimer -> Glucocorticoid ligand:NR3C1:RUNX2 gene
Takes place in: nucleoplasm
Based on studies in mice, glucocorticoid receptor (NR3C1) activated by dexamethasone (DEXA) binds to glucocorticoid receptor response element (GRE) in the proximal (P2) promoter of the RUNX2 gene. NR3C1 may also recruit histone deacetylase HDAC1 to the RUNX2 promoter (Zhang et al. 2012). Similar to the mouse promoter, human RUNX2 P2 promoter also contains GREs.
Where:
  GR:Glucocorticoid ligand dimer = complex of 2 GR:Gluoocorticoid
  GR:Gluoocorticoid = complex of (NR3C1 ligand), NR3C1
  (NR3C1 ligand) = any of ALDO, 11DCORST, CORST, CORT
  ALDO = aldosterone
  11DCORST = 11-deoxycorticosterone
  CORST = corticosterone
  CORT = cortisol
  Glucocorticoid ligand:NR3C1:RUNX2 gene = complex of RUNX2 gene, GR:Glucocorticoid ligand dimer
PMID: 22422618
Next: step 7

2. TWIST1 binds the RUNX2 gene promoter
Equation: TWIST1 + RUNX2 gene -> TWIST1:RUNX2 gene
Takes place in: nucleoplasm
TWIST1 transcription factor binds the proximal P2 promoter of RUNX2. Binding involves the basic helix-loop-helix (bHLH) domain of TWIST1 and E1-box in the P2 promoter of RUNX2 (Yang et al. 2011). TWIST1, a transcriptional target of HIF1A (Yang et al. 2008) and STAT3 (Zhang et al. 2015), induces epithelial-to-mesenchymal transition (EMT) and promotes cancer metastasis (Yang et al. 2004). In zebrafish, Twist-mediated transactivation of runx2 controls skeletal development and dorsoventral patterning (Yang et al. 2011). Twist proteins also interact with the DNA-binding domain of RUNX2 to modulate its activity during skeletogenesis (Bialek et al. 2004).
Where:
  TWIST1:RUNX2 gene = complex of TWIST1, RUNX2 gene
PMID: 22087291, 15030764, 18297062, 15210113, 21931630
Next: step 7

3. RUNX2-P2 binds RUNX2 gene promoter
Equation: RUNX2 gene + RUNX2-P2:CBFB -> RUNX2-P2:CBFB:RUNX2 gene
Takes place in: nucleoplasm
Based on studies in mice, RUNX2-P2 (RUNX2 variant expressed from the proximal promoter) binds to RUNX2 response elements in the proximal P2 promoter of the RUNX2 gene (Ducy et al. 1999). It is assumed that RUNX2 is associated with at least CBFB and the RUNX2 promoter, although this has not been examined.
Where:
  RUNX2-P2:CBFB = complex of RUNX2-P2, CBFB
  RUNX2-P2:CBFB:RUNX2 gene = complex of RUNX2 gene, RUNX2-P2:CBFB
PMID: 10215629
Next: step 7

4. ESRRA:PPARG1CA binds the RUNX2 gene promoter
Equation: ESRRA:PPARGC1A + RUNX2 gene -> ESRRA:PPARG1CA:RUNX2 gene
Takes place in: nucleoplasm
Estrogen-related receptor alpha (ESRRA), in complex with its co-activator PPARG1CA (PGC1A), binds estrogen response elements (EREs) and/or estrogen-related response elements (ERREs) in the proximal P2 promoter of the RUNX2 gene (Kammerer et al. 2013).
Where:
  ESRRA:PPARGC1A = complex of ESRRA, PPARGC1A
  ESRRA:PPARG1CA:RUNX2 gene = complex of ESRRA:PPARGC1A, RUNX2 gene
PMID: 23403054
Next: step 7

5. Activated ESR1 binds the RUNX2 gene promoter
Equation: ESR1 dimer:ESTG + RUNX2 gene -> ESR1:estrogen:RUNX2 gene
Takes place in: nucleoplasm
Activated estrogen receptor alpha (ESR1) binds estrogen response elements in the proximal P2 promoter of the RUNX2 gene (Kammerer et al. 2013).
Where:
  ESR1 dimer:ESTG = complex of ESR1 homodimer, 2 ESTG
  ESR1 homodimer = complex of 2 ESR1
  ESTG = estrogen
  ESR1:estrogen:RUNX2 gene = complex of ESR1 dimer:ESTG, RUNX2 gene
PMID: 23403054
Next: step 7

6. ESRRA:PPARG1CB binds the RUNX2 gene promoter
Equation: RUNX2 gene + ESRRA:PPARGC1B -> ESRRA:PPARG1CB:RUNX2 gene
Takes place in: nucleoplasm
Estrogen-related receptor alpha (ESRRA), in complex with its co-activator PPARG1CB (PGC1B), binds estrogen response elements (EREs) and/or estrogen-related response elements (ERREs) in the proximal P2 promoter of the RUNX2 gene (Kammerer et al. 2013).
Where:
  ESRRA:PPARGC1B = complex of PPARGC1B, ESRRA
  ESRRA:PPARG1CB:RUNX2 gene = complex of RUNX2 gene, ESRRA:PPARGC1B
PMID: 23403054
Next: step 7

7. RUNX2 gene expression from proximal (P2) promoter is stimulated by ESR1:estrogen, ESRRA:PPARG1CA, TWIST1 and RUNX2-P2, and inhibited by ESRRA:PPARG1CB and DEXA:NR3C1
Equation: RUNX2 gene [nucleoplasm] -> RUNX2-P2 [cytosol]
Positive regulators: RUNX2-P2:CBFB:RUNX2 gene [nucleoplasm] (active unit: RUNX2-P2:CBFB) | ESR1:estrogen:RUNX2 gene [nucleoplasm] (active unit: ESR1 dimer:ESTG) | ESRRA:PPARG1CA:RUNX2 gene [nucleoplasm] (active unit: ESRRA:PPARGC1A) | TWIST1:RUNX2 gene [nucleoplasm] (active unit: TWIST1)
Inhibited by: ESRRA:PPARG1CB:RUNX2 gene [nucleoplasm] (active unit: ESRRA:PPARGC1B) | Glucocorticoid ligand:NR3C1:RUNX2 gene [nucleoplasm] (active unit: GR:Glucocorticoid ligand dimer)
Activated estrogen receptor alpha (ESR1) directly stimulates the RUNX2 gene transcription by binding to estrogen response elements in the proximal P2 promoter of RUNX2. Estrogen-related receptor alpha (ESRRA) binds to estrogen response elements (EREs) or estrogen-related response elements (ERREs) in the proximal P2 promoter of the RUNX2 gene. In the presence of its PPARG1CA co-factor, ESRRA stimulates RUNX2 transcription. In the presence of another co-factor, PPARG1CB, ESRRA inhibits RUNX2 transcription (Kammerer et al. 2013).
Transcription of RUNX2 is stimulated by binding of TWIST1 transcription factor to the E1-box in the proximal P2 promoter of RUNX2 (Yang et al. 2011).
Studies in mice have shown that RUNX2-P2 can autoactivate its own expression by binding to the proximal P2 promoter of the RUNX2 gene (Ducy et al. 1999).
Based on studies in mice, transcription of RUNX2 from the proximal promoter is inhibited by binding of the glucocorticoid receptor (NR3C1) activated by dexamethasone (DEXA) to a glucocorticoid receptor response element (GRE), which is also present in the human promoter (Zhang et al. 2012). The complex of DEXA and NR3C1 may also inhibit RUNX2 activity by directly binding to the RUNX2 protein (Koromila et al. 2013).
PMID: 23943595, 23403054, 22422618, 10215629, 21931630
Next: step 12, step 24, step 19, step 14

8. DLX5,(DLX6) binds RUNX2 gene promoter
Equation: RUNX2 gene + DLX5,(DLX6) -> DLX5,(DLX6):RUNX2 gene
Takes place in: nucleoplasm
Positive regulators: BMP2 dimer [extracellular region]
Based on studies in mice, in response to BMP2 signaling, a homeodomain transcription factor DLX5 binds to three sites in the distal (P1) promoter of the RUNX2 gene (Lee et al. 2005). DLX5 binding sites are conserved in the human RUNX2 promoter.
Dlx5 deficient mice show a mild delay in ossification of long bones and close to normal Runx2 expression. Mice that are double knockouts for Dlx5 and Dlx6 genes show severe defects in the formation of limbs, cranium and axial skeleton and die after birth. Dlx5/6 double knockouts show reduction in the number of Runx2-expressing chondrocytes (Robledo et al. 2002). As DLX6 is suggested by several studies to be redundant with DLX5 in the regulation of RUNX2 expression (Robledo et al. 2002, Holleville et al. 2007, Barron et al. 2011), although direct binding of DLX6 to the RUNX2 gene promoter has not been tested, DLX6 is shown as a candidate transcriptional regulator of RUNX2.
Where:
  DLX5,(DLX6) = any of DLX5, DLX6
  DLX5,(DLX6):RUNX2 gene = complex of RUNX2 gene, DLX5,(DLX6)
  BMP2 dimer = complex of 2 BMP2
PMID: 17335796, 12000792, 16115867, 21558373
Next: step 11

9. MSX2 binds RUNX2 gene promoter
Equation: RUNX2 gene + MSX2 -> MSX2:RUNX2 gene
Takes place in: nucleoplasm
Based on studies in mice, homeobox transcription factor MSX2 binds to DLX5 sites in the distal (P1) promoter of the RUNX2 gene, which are conserved between mice and humans, and antagonizes DLX5 binding (Lee et al. 2005).
Where:
  MSX2:RUNX2 gene = complex of RUNX2 gene, MSX2
PMID: 16115867
Next: step 11

10. NKX3-2 binds RUNX2 gene promoter
Equation: NKX3-2 + RUNX2 gene -> NKX3-2:RUNX2 gene
Takes place in: nucleoplasm
Based on studies in mice, the homeobox protein NKX3-2 (BAPX1), required for embryonic development of the axial skeleton (Tribioli and Lufkin 1999), binds the distal (P1) promoter of the RUNX2 gene (Lengner et al. 2005). NKX3-2 binding sites are conserved in the human RUNX2 promoter.
Where:
  NKX3-2:RUNX2 gene = complex of NKX3-2, RUNX2 gene
PMID: 10572046, 15703179
Next: step 11

11. RUNX2 gene expression from distal (P1) promoter is inhibited by NKX3-2, MSX2 and RUNX2-P1, and stimulated by DLX5,(DLX6)
Equation: RUNX2 gene [nucleoplasm] -> RUNX2-P1 [cytosol]
Positive regulators: DLX5,(DLX6):RUNX2 gene [nucleoplasm] (active unit: DLX5,(DLX6))
Inhibited by: MSX2:RUNX2 gene [nucleoplasm] (active unit: MSX2) | NKX3-2:RUNX2 gene [nucleoplasm] (active unit: NKX3-2) | RUNX2-P1:CBFB:RUNX2 gene [nucleoplasm] (active unit: RUNX2-P1:CBFB)
Based on studies in mice, RUNX2 transcription is repressed by binding of the transcriptional repressor NKX3-2 (BAPX1) to the distal (P1) RUNX2 gene promoter (Lengner et al. 2005, Provot et al. 2006). RUNX2 itself can autoregulate through a negative feedback mechanism by binding of the RUNX2-P1 isoform to the evolutionarily conserved RUNX2 response elements in the distal P1 promoter (Drissi et al. 2000).
Based on studies in mice, transcription of RUNX2 from the distal (P1) promoter is directly stimulated by DLX5 (and possibly DLX6). Binding of DLX5 to the RUNX2 promoter is antagonized by MSX2. Once bound to the RUNX2 promoter, MSX2 inhibits RUNX2 transcription (Lee et al. 2005). DLX5 is activated by BMP2 signaling through an unknown mechanism.
Transcription of RUNX2 from the P1 promoter may be inhibited by the transcriptional repressor GFI1, which is essential for hematopoiesis (D'Souza et al. 2011).
Where:
  RUNX2-P1:CBFB:RUNX2 gene = complex of RUNX2 gene, RUNX2-P1:CBFB
  RUNX2-P1:CBFB = complex of RUNX2-P1, CBFB
PMID: 16421188, 17335796, 22042697, 12000792, 16115867, 21558373, 15703179, 10911365
Next: step 12, step 24, step 19, step 14

12. RUNX2 translocates to the nucleus
Equation: RUNX2 [cytosol] -> RUNX2 [nucleoplasm]
Inhibited by: RUNX2:STAT1 [cytosol] (active unit: STAT1)
Based on studies in mice, binding of RUNX2 to cytosolic STAT1 inhibits RUNX2 translocation to the nucleus (Kim et al. 2003).
Where:
  RUNX2 = any of RUNX2-P1, RUNX2-P2
  RUNX2:STAT1 = complex of RUNX2, STAT1
PMID: 12923053
Next: step 16, step 13, step 22
Leads on, in another pathway, to: RUNX2 binds GLI2 (in RUNX2 regulates chondrocyte maturation); WWTR1 (TAZ) binds RUNX2 (in YAP1- and WWTR1 (TAZ)-stimulated gene expression); RUNX2 binds MAF (in RUNX2 regulates osteoblast differentiation); RUNX2 binds to SATB2 (in RUNX2 regulates osteoblast differentiation); RUNX2 binds GLI3R (in RUNX2 regulates osteoblast differentiation); RUNX2 binds SOX9 (in Transcriptional regulation by RUNX2); RUNX2 binds RB1 (in RUNX2 regulates osteoblast differentiation); RUNX2 binds TWIST1,(TWIST2) (in Transcriptional regulation by RUNX2); RUNX2 binds CBFB (in Transcriptional regulation by RUNX2); Activated AR binds RUNX2 (in RUNX2 regulates osteoblast differentiation); RUNX2 binds HAND2 (in Transcriptional regulation by RUNX2); RUNX2 binds HEY1,HEY2,HES1 (in RUNX2 regulates osteoblast differentiation); RUNX2 binds HDAC6 (in RUNX2 regulates osteoblast differentiation); RMB14 binds RUNX2 (in RUNX2 regulates bone development); RUNX2 binds ZNF521 and HDAC3 (in RUNX2 regulates osteoblast differentiation); RUNX2 binds HDAC4 (in RUNX2 regulates chondrocyte maturation)

13. RUNX2-P1 binds RUNX2 gene promoter
Equation: RUNX2 gene + RUNX2-P1:CBFB -> RUNX2-P1:CBFB:RUNX2 gene
Takes place in: nucleoplasm
Based on studies in mice, RUNX2-P1 (RUNX2 variant expressed from the distal promoter) binds to RUNX2 response elements in the distal promoter of the RUNX2 gene, which are conserved in rat and human RUNX2 promoters (Drissi et al. 2000). It is assumed that RUNX2 is associated with at least CBFB and the RUNX2 promoter, although this has not been examined.
PMID: 10911365
Next: step 11

14. RUNX2 binds STUB1
Equation: RUNX2 + STUB1 -> RUNX2:STUB1
Takes place in: cytosol
RUNX2 binds to STUB1 (CHIP), an E3 ubiquitin ligase (Li et al. 2008).
Where:
  RUNX2:STUB1 = complex of RUNX2, STUB1
PMID: 18541707
Next: step 15

15. STUB1 polyubiquitinates RUNX2
Equation: RUNX2:STUB1 + 3 ubiquitin -> STUB1 + PolyUb-RUNX2
Takes place in: cytosol
Catalysed by: RUNX2:STUB1, ubiquitin protein ligase activity (active unit: STUB1) (EC 2.3.2.-)
STUB1 (CHIP), an E3 ubiquitin ligase, promotes polyubiquitination of RUNX2, targeting it for proteasome-mediated degradation (Li et al. 2008).
Where:
  ubiquitin = any of RPS27A(1-76), UBA52(1-76), UBB(1-76), UBB(77-152), UBB(153-228), UBC(1-76), UBC(77-152), UBC(153-228), UBC(229-304), UBC(305-380), UBC(381-456), UBC(457-532), UBC(533-608), UBC(609-684)
  PolyUb-RUNX2 = any of PolyUb-RUNX2-P1, PolyUb-RUNX2-P2
  PolyUb-RUNX2-P1: with ubiquitinylated lysine
  PolyUb-RUNX2-P2: with ubiquitinylated lysine
PMID: 18541707
Next: step 29

16. SCF(SKP2) complex binds RUNX2
Equation: SCF (SKP2) complex + RUNX2 -> RUNX2:SCF(SKP2)
Takes place in: nucleoplasm
The E3 ubiquitin ligase complex SCF binds RUNX2 through direct interaction between SKP2 subunit of the SCF complex and RUNX2 (Thacker et al. 2016). This process is inhibited by glucose uptake in osteoblasts (Wei et al. 2015).
Where:
  SCF (SKP2) complex = complex of Skp1, CUL1, SKP2, RBX1
  RUNX2:SCF(SKP2) = complex of SCF (SKP2) complex, RUNX2
PMID: 26091038, 26778333
Next: step 17

17. SCF(SKP2) polyubiquitinates RUNX2
Equation: RUNX2:SCF(SKP2) + 3 Ubiquitin -> SCF (SKP2) complex + PolyUb-RUNX2
Takes place in: nucleoplasm
Catalysed by: RUNX2:SCF(SKP2), ubiquitin protein ligase activity (active unit: SCF (SKP2) complex) (EC 2.3.2.-)
The SCF(SKP2) E3 ubiquitin ligase complex polyubiquitinates RUNX2 on unknown lysine residues, targeting it for proteasome-mediated degradation. SKP2-triggered RUNX2 degradation negatively regulates osteogenesis by inhibiting differentiation of osteoblasts (Thacker et al. 2016). This process is inhibited by glucose uptake in osteoblasts (Wei et al. 2015).
Where:
  Ubiquitin = any of RPS27A(1-76), UBA52(1-76), UBB(1-76), UBB(77-152), UBB(153-228), UBC(1-76), UBC(77-152), UBC(153-228), UBC(229-304), UBC(305-380), UBC(381-456), UBC(457-532), UBC(533-608), UBC(609-684)
PMID: 26091038, 26778333
Next: step 18

18. 26S proteasome degrades PolyUb-RUNX2
Equation: PolyUb-RUNX2 -> 3 Ubiquitin
Takes place in: nucleoplasm
Catalysed by: 26S proteasome, endopeptidase activity
Polyubiquitinated RUNX2 is degraded by the proteasome. As it has not been examined whether SCF(SKP2)-mediated polyubiquitination of RUNX2 leads to translocation of PolyUb-RUNX2 to the cytosol (Thacker et al. 2016), proteasome mediated degradation is assumed to happen in the nucleus. This process is inhibited by glucose uptake in osteoblasts (Wei et al. 2015).
Where:
  26S proteasome = complex of 20S CP, 19S regulatory particle
  20S CP = complex of 2 20S CP outer ring, 2 20S CP inner ring
  20S CP outer ring = complex of PSMA4, PSMA2, PSMA6, PSMA7, PSMA1, PSMA3, PSMA5
  20S CP inner ring = complex of PSMB6, PSMB2, PSMB5, PSMB3, PSMB1, PSMB7, PSMB4
  19S regulatory particle = complex of 19S RP base, 19S RP lid
  19S RP base = complex of PSMC2:PSMC1:PSMD2, PSMD1, RPT3:RPT6, RPT5:RPT4, ADRM1
  PSMC2:PSMC1:PSMD2 = complex of PSMD2, RPT1:RPT2
  RPT1:RPT2 = complex of PSMC1, PSMC2
  RPT3:RPT6 = complex of PSMC5, PSMC4
  RPT5:RPT4 = complex of PSMC6, PSMC3
  19S RP lid = complex of PSMD8, LP2
  LP2 = complex of 19S RP LP3, 19S RP Lid Module 1
  19S RP LP3 = complex of SEM1, PSMD3, PSMD6
  19S RP Lid Module 1 = complex of RPN8:RPN5:RPN9:RPN11, PSMD11
  RPN8:RPN5:RPN9:RPN11 = complex of PSMD7, PSMD13, PSMD12, PSMD14
PMID: 26091038, 26778333

19. RUNX2 binds to HIVEP3 and WWP1
Equation: RUNX2 + HIVEP3 + WWP1 -> RUNX2:HIVEP3:WWP1
Takes place in: cytosol
Based on studies in mice, HIVEP3 (also known as SHN3 or Schnurri-3), a zinc finger adapter protein, binds to RUNX2 together with the E3 ubiquitin ligase WWP1. Hivep3 knockout mice exhibit increased bone mass, due to increased bone formation by osteoblasts, which is accompanied by increased expression of Runx2 target genes (Jones et al. 2006).
Where:
  RUNX2:HIVEP3:WWP1 = complex of RUNX2, HIVEP3, WWP1
PMID: 16728642
Next: step 20

20. WWP1 polyubiquitinates RUNX2
Equation: RUNX2:HIVEP3:WWP1 + 3 ubiquitin -> PolyUb-RUNX2:HIVEP3:WWP1
Takes place in: cytosol
Catalysed by: RUNX2:HIVEP3:WWP1, ubiquitin protein ligase activity (active unit: WWP1) (EC 2.3.2.-)
Studies in mice have shown that once HIVEP3 (SHN3, Schnurri-3) and WWP1 are bound to RUNX2, WWP1, an E3 ubiquitin ligase, polyubiquitinates RUNX2, targeting it for proteasome-mediated degradation. HIVEP3 overexpression in human embryonic kidney 293T cells leads to a dose-dependent decrease in RUNX2 protein levels (Jones et al. 2006).
Where:
  PolyUb-RUNX2:HIVEP3:WWP1 = complex of PolyUb-RUNX2, HIVEP3, WWP1
PMID: 16728642
Next: step 21

21. Proteasome degrades polyubiquitinated RUNX2
Equation: PolyUb-RUNX2:HIVEP3:WWP1 -> HIVEP3 + WWP1 + 3 ubiquitin
Takes place in: cytosol
Catalysed by: 26S proteasome, endopeptidase activity
Based on studies in mice, proteasome degrades RUNX2 polyubiquitinated by WWP1 in the context of the complex of RUNX2, HIVEP3 (SHN3, Schnurri-3) and WWP1 (Jones et al. 2006).
PMID: 16728642

22. RUNX2 binds GSK3B
Equation: RUNX2 + GSK3B -> RUNX2:GSK3B
Takes place in: nucleoplasm
RUNX2 forms a complex with a serine/threonine kinase GSK3B. Since GSK3B can localize to both cytosol and nucleus, this reaction is shown to occur in the nucleoplasm, although this has not been experimentally tested (Kugimiya et al. 2007).
Where:
  RUNX2:GSK3B = complex of RUNX2, GSK3B
PMID: 17786208
Next: step 23

23. GSK3B phosphorylates RUNX2
Equation: 3 ATP + RUNX2:GSK3B -> 3 ADP + p-3S-RUNX2:GSK3B
Takes place in: nucleoplasm
Catalysed by: RUNX2:GSK3B, protein serine/threonine kinase activity (active unit: GSK3B) (EC 2.7.11.-)
GSK3B phosphorylates RUNX2 on three serine residues in an evolutionarily conserved motif SPPWSYDQS, which decreases the DNA binding ability of RUNX2 (Kugimiya et al. 2007).
Where:
  p-3S-RUNX2:GSK3B = complex of GSK3B, p-3S-RUNX2
  p-3S-RUNX2 = any of p-S294,S298,S302-RUNX2-P1, p-S280,S284,S288-RUNX2-P2
  p-S294,S298,S302-RUNX2-P1: with O-phospho-L-serine at 294, O-phospho-L-serine at 298, O-phospho-L-serine at 302
  p-S280,S284,S288-RUNX2-P2: with O-phospho-L-serine at 280, O-phospho-L-serine at 284, O-phospho-L-serine at 288
PMID: 17786208

24. RUNX2 binds STAT1
Equation: RUNX2 + STAT1 -> RUNX2:STAT1
Takes place in: cytosol
Based on studies in mice, RUNX2 forms a complex with non-active (unphosphorylated) STAT1 in the cytosol. The interaction between the two proteins involves the DNA binding and linker domain of STAT1 and the Runt domain of RUNX2. Binding to STAT1 prevents translocation of RUNX2 to the nucleus and thus interferes with activation of RUNX2 target genes. STAT1 phosphorylation diminishes its interaction with RUNX2. Stat1 knockout mice exhibit increased bone mass and accelerated osteoblast differentiation, accompanied by enhnanced Runx2 activity (Kim et al. 2003).

25. RUNX2 binds SMURF1 gene
Equation: SMURF1 gene + RUNX2:CBFB -> RUNX2:CBFB:SMURF1 gene
Takes place in: nucleoplasm
RUNX2, presumably in complex with CBFB, binds RUNX2 binding elements in the promoter of the SMURF1 gene, encoding an E3 ubiquitin ligase SMURF1 (Yang et al. 2014).
Where:
  RUNX2:CBFB = complex of RUNX2, CBFB
  RUNX2:CBFB:SMURF1 gene = complex of SMURF1 gene, RUNX2:CBFB
PMID: 25260729
Follows, from another pathway: RUNX2 binds CBFB (in Transcriptional regulation by RUNX2)
Next: step 26

26. SMURF1 gene expression is stimulated by RUNX2
Equation: SMURF1 gene [nucleoplasm] -> SMURF1 [cytosol]
Positive regulators: RUNX2:CBFB:SMURF1 gene [nucleoplasm] (active unit: RUNX2:CBFB)
Binding of RUNX2, presumably in complex with CBFB, to the SMURF1 gene promoter stimulates SMURF1 transcription. As SMURF1 is an E3 ubiquitin ligase which targets RUNX2 for degradation, this creates a negative feedback loop (Yang et al. 2014).
PMID: 25260729
Next: step 27

27. RUNX2 binds SMURF1
Equation: RUNX2 + SMURF1 -> RUNX2:SMURF1
Takes place in: cytosol
SMURF1, an E3 ubiquitin ligase, binds to RUNX2 (Zhao et al. 2003). While the direct interaction was demonstrated in mouse cells, it was shown that in human cells RUNX2 stability is increased upon SMURF1 knockdown while RUNX2 ubiquitination is decreased (Yang et al. 2014).
Where:
  RUNX2:SMURF1 = complex of RUNX2, SMURF1
PMID: 25260729, 12738770
Next: step 28

28. SMURF1 polyubiquitinates RUNX2
Equation: 3 ubiquitin + RUNX2:SMURF1 -> SMURF1 + PolyUb-RUNX2
Takes place in: cytosol
Catalysed by: RUNX2:SMURF1, ubiquitin protein ligase activity (active unit: SMURF1) (EC 2.3.2.-)
Based on studies in mice, SMURF1 polyubiquitinates RUNX2, targeting it for degradation (Zhao et al. 2003). In human cells, RUNX2 ubiquitination is decreased upon SMURF1 knockdown (Yang et al. 2014).
PMID: 25260729, 12738770
Next: step 29

29. Proteasome degrades PolyUb-RUNX2
Equation: PolyUb-RUNX2 -> 3 ubiquitin
Takes place in: cytosol
Catalysed by: 26S proteasome, endopeptidase activity
RUNX2 polyubiquitinated by STUB1 (CHIP) (Li et al. 2008) or SMURF1 (Zhao et al. 2003, Yang et al. 2014) is degraded by the proteasome.
PMID: 25260729, 18541707, 12738770

Participating genes (59): ADRM1, BMP2, CBFB, CUL1, DLX5, DLX6, ESR1, ESRRA, GSK3B, HIVEP3, MSX2, NKX3-2, NR3C1, PPARGC1A, PPARGC1B, PSMA1, PSMA2, PSMA3, PSMA4, PSMA5, PSMA6, PSMA7, PSMB1, PSMB2, PSMB3, PSMB4, PSMB5, PSMB6, PSMB7, PSMC1, PSMC2, PSMC3, PSMC4, PSMC5, PSMC6, PSMD1, PSMD11, PSMD12, PSMD13, PSMD14, PSMD2, PSMD3, PSMD6, PSMD7, PSMD8, RBX1, RPS27A, RUNX2, SEM1, SKP1, SKP2, SMURF1, STAT1, STUB1, TWIST1, UBA52, UBB, UBC, WWP1